MNXR167301: reaction in the MetaNetX namespace

Reaction: (5Z,8Z,11Z,14Z)-eicosatetraenoyl-CoA + 1-(9Z-octadecenoyl)-sn-glycero-3-phosphocholine = 1-(9Z)-octadecenoyl-2-(5Z,8Z,11Z,14Z)-icosatetraenoyl-sn-glycero-3-phosphocholine + CoA
Mass and charge balanced.
Compounds:
- (5Z,8Z,11Z,14Z)-eicosatetraenoyl-CoA (MNXM1104493; chebi:57368), C41H62N7O17P3S, charge -4, SMILES CCCCC/C=C\C/C=C\C/C=C\C/C=C\CCCC(=O)SCCNC(=O)CCNC(=O)[C@H](O)C(C)(C)COP(=O)([O-])OP(=O)([O-])OC[C@H]1O[C@@H](N2C=NC3=C2N=CN=C3N)[C@H](O)[C@@H]1OP(=O)([O-])[O-]
- 1-(9Z-octadecenoyl)-sn-glycero-3-phosphocholine (MNXM728252; chebi:28610), C26H52NO7P, charge 0, SMILES CCCCCCCC/C=C\CCCCCCCC(=O)OC[C@@H](O)COP(=O)([O-])OCC[N+](C)(C)C
- 1-(9Z)-octadecenoyl-2-(5Z,8Z,11Z,14Z)-icosatetraenoyl-sn-glycero-3-phosphocholine (MNXM69676; chebi:74671), C46H82NO8P, charge 0, SMILES CCCCC/C=C\C/C=C\C/C=C\C/C=C\CCCC(=O)O[C@H](COC(=O)CCCCCCC/C=C\CCCCCCCC)COP(=O)([O-])OCC[N+](C)(C)C
- CoA (MNXM727276; chebi:57287), C21H32N7O16P3S, charge -4, SMILES CC(C)(COP(=O)([O-])OP(=O)([O-])OC[C@H]1O[C@@H](N2C=NC3=C2N=CN=C3N)[C@H](O)[C@@H]1OP(=O)([O-])[O-])[C@@H](O)C(=O)NCCC(=O)NCCS

The same reaction in each source database:
- Rhea 37395: 1-(9Z-octadecenoyl)-sn-glycero-3-phosphocholine + (5Z,8Z,11Z,14Z)-eicosatetraenoyl-CoA = 1-(9Z)-octadecenoyl-2-(5Z,8Z,11Z,14Z)-icosatetraenoyl-sn-glycero-3-phosphocholine + CoA
